Curated chemical-gene interactions, Comparative Toxicogenomics Database
Organism: Homo sapiens

Effects on cell and tissue processes:
- [Methotrexate affects nucleotide metabolic process] which results in increased abundance of the compound, in Breast, Cell Line, Tumor (PMID 34953855)
- [Pyrimethamine affects nucleotide metabolic process] which results in increased abundance of the compound, in Breast, Cell Line, Tumor (PMID 34953855)

Compound: glycinamide ribonucleotide (MeSH C402896)
